Organism: Homo sapiens
Modification: dephosphorylation

Substrates and sites (the sources may list a subunit or partner of the modifying enzyme):
AKT1: Ser473 [DEPOD, SIGNOR; PMID 15808505, 19261608]
AKT2: Ser474 [DEPOD, SIGNOR; PMID 17386267, 19261608]
AKT3: Ser472 [DEPOD, SIGNOR; PMID 17386267, 19261608]
PRKCA: Ser657 [DEPOD, SIGNOR; PMID 18162466]
PRKCB: Ser660 [DEPOD; PMID 18162466]; Ser661 [SIGNOR; PMID 18162466]
RAF1: Ser338 [SIGNOR; PMID 24530606]
RPS6KB1: Thr390 [SIGNOR; PMID 21986499]
STK4: Thr387 [DEPOD, SIGNOR; PMID 20513427]

Enzyme: PHLPP1
Protein name: PH domain leucine-rich repeat-containing protein phosphatase 1